beta-Ocimene (cpd06763) in ModelSEED biochemistry

formula C10H16, charge 0, mass 136.0; SMILES C=C/C(C)=C/CC=C(C)C; InChIKey IHPKGUQCSIINRJ-CSKARUKUSA-N

Synonyms: (3E)-3,7-dimethylocta-1,3,6-triene; (E)-3,7-dimethylocta-1,3,6-triene; (E)-beta-Ocimene; (E)-beta-ocimene; 3,7-dimethyl-1,3E,6-octatriene; trans-3,7-dimethylocta-1,3,6-triene; trans-beta-Ocimene; trans-beta-ocimene

KEGG C09873; MetaCyc CPD-4889; ChEBI 64280

Formed in:
- Geranyldiphosphate => PPi + beta-Ocimene (rxn16809, EC 4.2.3.-, 4.2.3.106)
- (E)-geranyl phosphate => PPi + beta-Ocimene (rxn35569)
Consumed in:
- beta-Ocimene + hemigossypolone => 3 H+ + HH1 (rxn25423)
- beta-Ocimene + hemigossypolone => 3 H+ + HH4 (rxn25424)
- beta-Ocimene + hemigossypolone-6-methyl ether => 3 H+ + HB1 (rxn25428)
- beta-Ocimene + hemigossypolone-6-methyl ether => 3 H+ + HB4 (rxn25429)
- beta-Ocimene + Acceptor + hemigossypolone-6-methyl ether <=> HB1 + Donor-H2 (rxn40786)
- beta-Ocimene + Acceptor + hemigossypolone <=> HH1 + Donor-H2 (rxn41237)
- beta-Ocimene + Acceptor + hemigossypolone-6-methyl ether <=> HB4 + Donor-H2 (rxn43117)
- beta-Ocimene + Acceptor + hemigossypolone <=> HH4 + Donor-H2 (rxn43664)